Protein: BCL9 (BCL9 transcription coactivator)
Organism: Homo sapiens
Source: PhosphoSitePlus regulatory sites
Protein type: Oncoprotein; Transcription factor
UniProt: O00512

Modified sites with a known effect (2):
- T172 phosphorylation: EPTPAQKtPAKVVYV | function: protein stabilization; molecular association, regulation | protein binding: CLTC (disrupted); Myc (induced); CTNNB1 (induced) | note: stabilizing signalosome and Wnt signaling, promotes oncogenic activity of Bcl-9, regulates cell division | PMID 30217955
- K212 ubiquitylation: IQNISNNkTERSTAP | function: molecular association, regulation | process: cell growth, inhibited | protein binding: CTNNB1 (disrupted); PYGO1 (disrupted) | note: ubiquitination inhibits Beta-catenin/BCL9/PYGO1 complex and proliferation and breast cancer cell proliferation | PMID 31073027
